Diagram of common stress response pathway genes
Integration of Arabidopsis thaliana stress-related transcript profiles, promoter structures, and cell-specific expression. Shisong Ma, et al. Genome Biol. 2007;8(4):R49-R49. PMC1896000, Figure 3

Diagram of common stress response pathway genes. Representation of genes with known functions in clusters that respond to most stresses in cluster N12. Genes are identified by name or Gene Ontology assignment (see Additional data file 5).

Text mining of the figure suggests these Homo sapiens genes: SNRK, MAPK8, MAPK9, IL6, MAPK1, MAPK3, MAPK11, MYB, TMBIM6, SRC, VPS28, MAPK10, BAP1, TSG101, MAPK14, MAPK12, MAPK13
